MNXR159311: 2-lysophosphatidylcholine O-acyl transferase (18:1(9Z)/16:0)

Reaction: 1-18:1(9Z)-2-lysophosphatidylcholine + hexadecanoyl-CoA = Phosphatidylcholine(18:1(9Z)/16:0) + CoA
Not balanced or not checked.
Compounds:
- 1-18:1(9Z)-2-lysophosphatidylcholine (MNXM1091652; biggM:1agpc181)
- hexadecanoyl-CoA (MNXM1106160; chebi:57379), C37H62N7O17P3S, charge -4, SMILES CCCCCCCCCCCCCCCC(=O)SCCNC(=O)CCNC(=O)[C@H](O)C(C)(C)COP(=O)([O-])OP(=O)([O-])OC[C@H]1O[C@@H](N2C=NC3=C2N=CN=C3N)[C@H](O)[C@@H]1OP(=O)([O-])[O-]
- Phosphatidylcholine(18:1(9Z)/16:0) (MNXM1093763; biggM:pc1819Z160)
- CoA (MNXM727276; chebi:57287), C21H32N7O16P3S, charge -4, SMILES CC(C)(COP(=O)([O-])OP(=O)([O-])OC[C@H]1O[C@@H](N2C=NC3=C2N=CN=C3N)[C@H](O)[C@@H]1OP(=O)([O-])[O-])[C@@H](O)C(=O)NCCC(=O)NCCS

The same reaction in each source database:
- BiGG LPCAT_OLE_PALM_sn2_c (2-lysophosphatidylcholine O-acyl transferase (18:1(9Z)/16:0)): Coenzyme A + Phosphatidylcholine(18:1(9Z)/16:0) = Palmitoyl-CoA (n-C16:0CoA) + 1-18:1(9Z)-2-lysophosphatidylcholine
